How Influenza Virus Uses Host Cell Pathways during Uncoating
How Influenza Virus Uses Host Cell Pathways during Uncoating. Etori Aguiar Moreira, et al. Cells. 2021 Jul;10(7):1722. PMC8305448, F3

Protein ubiquitination, ubiquitin chains, proteasomal and aggresome-autophagy degradation. Ubiquitin (Ub) is a small, 76 amino acid protein present in all eukaryotic cells that plays a key role in the cellular defense mechanism by functioning as a proteolytic signal for the proteasome. The process of covalent Ub attachment to target proteins is called ubiquitination (also known as ubiquitylation). This post-translational modification forms by an isopeptide bond between the carboxyl terminus of Ub and a lysine residue on the target protein. First, Ub is covalently conjugated to the E1 (Ub-activating enzyme) in an active ATP-dependent reaction and transferred to the E2 (Ub-conjugating enzyme). The E3 (Ub–protein ligase) transfers the Ub from E2 to the target protein and determines the specificity. A monoubiquitinated protein can have the Ub chain elongated by E3 that creates Ub–Ub isopeptide bonds. Chain extension can happen through seven lysine (K) residues on Ub: K6, K11, K27, K29, K33, K48 and K63. Proteasomes recognize K48 chains leading to target protein degradation (upper part). Other lysine chains are involved in different biological functions. K63 chains do not specify degradation but usually facilitate the recruitment of other proteins in the formation of functional complexes involved in cellular signaling such as aggresome formation (lower part). HDAC6 can bind misfolded proteins entangled with Ub K63 chains and bridges to dynein motors, mediating transport to and formation of the aggresome compartment. Free poly-Ub chains, referred to as unanchored Ub chains, have been found in virus particles. Unanchored poly-Ub chains arise when a deubiquitinase (DUB) removes an intact chain from a protein, or they can be generated through E1/E2/E3 cycles. They can be recognized by HDAC6 and activate the aggresome pathway as well IAV capsid uncoating. Ub Protein Data Bank (PDB): 1UBI; NH2 and COOH termini are labeled N and C, respectively. HDAC6 zinc finger (ZnF) and catalytic domain (CD) PDB: 3C5K and 5G0I, respectively.
